2-Methyl-butanoyl-CoA + Acceptor = 2-Methylbut-2-enoyl-CoA + Reduced acceptor ( Valine,Leucine and Isoleucine degradation )

Organism: Homo sapiens
Source: INOH (Pathway Commons 12) MI0036922

Steps:

(1) Oxidation/reduction
Reaction: 2-Methyl-butanoyl-CoA + Acceptor <=> 2-Methylbut-2-enoyl-CoA + Reduced acceptor
Location: cell
Catalyst: ACADS
Where:
  2-Methylbut-2-enoyl-CoA = 2-methylcrotonoyl-CoA
  Reduced acceptor = hydrogen donor
Follows, from another pathway: (S)-3-Hydroxy-2-methyl-butanoyl-CoA = 2-Methylbut-2-enoyl-CoA + H2O ( Valine,Leucine and Isoleucine degradation )

Members (1): ACADS